Synthesis and degradation of ketone bodies in Kluyveromyces marxianus
Subsystem of Kluyveromyces_marxianus-GEM, a genome-scale metabolic model of Kluyveromyces marxianus. It holds 1 reaction and 1 gene.

1. acetyl-CoA:acetoacetyl-CoA C-acetyltransferase (thioester-hydrolysing, carboxymethyl-forming) (r_0311), EC 2.3.3.10
   acetoacetyl-CoA + acetyl-CoA + H2O -> 3-hydroxy-3-methylglutaryl-CoA + CoA  (cytoplasm)
   Genes: ERG13 [KLMA_60445]